Organism: Nautilia profundicola (strain ATCC BAA-1463 / DSM 18972 / AmH)

Sub-pathway: chorismate from D-erythrose 4-phosphate and phosphoenolpyruvate
Step 3 of 7: 3-dehydroquinate dehydratase, gene aroQ (NAMH_1354), UniProt B9L5V9, EC 4.2.1.10
  3-dehydroquinate = 3-dehydroshikimate + H2O [RHEA:21096]
  Evidence for the pathway: by sequence model

Pathway: chorismate biosynthesis (metabolic intermediate biosynthesis) in Nautilia profundicola (strain ATCC BAA-1463 / DSM 18972 / AmH).
